ahr1a (ZFIN:ZDB-GENE-020531-2)
Organism: Danio rerio
Type: Gene Ontology causal activity model

Annotated activities:
- ahr1a acts causally upstream of or within response to xenobiotic stimulus [genetic interaction: PMID 16330359]
- ahr1a has not ligand-modulated transcription factor activity [direct assay: PMID 16042621]